Adenosylcobinamide-GDP (cpd03920) in ModelSEED biochemistry

formula C68H95CoN21O21P2, charge -1, mass 1663.0; SMILES CC1=C2[N]3[C@H]([C@H](CC(N)=O)[C@@]2(C)CCC(=O)NC[C@@H](C)OP(=O)([O-])OP(=O)([O-])OC[C@H]2O[C@@H](n4cnc5c(=O)[nH]c(N)nc54)[C@H](O)[C@@H]2O)[C@]2(C)[N+]4=C(C(C)=C5[N+]6=C(C=C7[N+](=C1[C@@H](CCC(N)=O)C7(C)C)[Co-2]364[CH2][C@H]1O[C@@H](n3cnc4c(N)ncnc43)[C@H](O)[C@@H]1O)[C@@H](CCC(N)=O)[C@]5(C)CC(N)=O)[C@@H](CCC(N)=O)[C@]2(C)CC(N)=O; InChIKey IQTYKHRKNGVJEO-RRMAJTJESA-M

Synonyms: Adenosine-GDP-cobinamide; adenosine-GDP-cobinamide(1-); adenosylcob(III)inamide-GDP; adenosylcobinamide-GDP(1-)

KEGG C06510; MetaCyc ADENOSYLCOBINAMIDE-GDP; ChEBI 60487; BiGG agdpcbi

Formed in:
- GTP + H+ + Adenosyl cobinamide phosphate <=> PPi + Adenosylcobinamide-GDP (rxn03537, EC 2.7.7.62)
Consumed in:
- alpha-Ribazole + Adenosylcobinamide-GDP <=> 2 H+ + GMP + Calomide (rxn03538, EC 2.7.8.26)
- Adenosylcobinamide-GDP + N1-(alpha-D-ribosyl)-5-hydroxybenzimidazole <=> H+ + GMP + Adenosylcobalamin-HBI (rxn10429)
- alpha-Ribazole 5'-phosphate + Adenosylcobinamide-GDP <=> 2 H+ + GMP + adenosylcobalamin 5'-phosphate (rxn19319, EC 2.7.8.26)
- Adenosylcobinamide-GDP + 5-methoxy-6-methylbenzimidazole ribotide phosphate <=> 2 H+ + GMP + 5-methoxy-6-methylbenzimidazolyl cobamide 5'-phosphate (rxn42470, EC 2.7.8.26)
- 7-alpha-D-Ribosyladenine 5'-phosphate + Adenosylcobinamide-GDP <=> H+ + GMP + Coalpha-[alpha-(adenin-9-yl)]-Cobeta-adenosylcobamide 5'-phosphate (rxn43261)
- Adenosylcobinamide-GDP + 5-methoxybenzimidazole ribotide phosphate <=> H+ + GMP + 5-methoxybenzimidazolylcobamide (rxn44147)
- Adenosylcobinamide-GDP + 5-methylbenzimidazole ribotide phosphate <=> 2 H+ + GMP + 5-methylbenzimidazolyl cobamide 5'-phosphate (rxn45110)
- Adenosylcobinamide-GDP + 4-methylphenyl 5-phospho-alpha-D-ribofuranoside <=> H+ + GMP + 4-methylphenyl adenosylcobamide 5'-phosphate (rxn45708)
- Adenosylcobinamide-GDP + 5-hydroxybenzimidazole ribotide phosphate <=> 3 H+ + GMP + Coalpha-[alpha-(5-hydroxybenzimidazolyl)]-Cobeta-adenosylcobamide 5'-phosphate (rxn46006)
- Adenosylcobinamide-GDP + 2-methyladenine ribotide phosphate <=> H+ + GMP + Coalpha-[alpha-(2-methyladenin-9-yl)]-Cobeta-adenosylcobamide 5'-phosphate (rxn47436)
- Adenosylcobinamide-GDP + N1-(5'-phospho-alpha-D-ribosyl)-benzimidazole <=> H+ + GMP + Coalpha-[alpha-(benzimidazolyl)]-Cobeta-adenosylcobamide 5'-phosphate (rxn47628)
- Adenosylcobinamide-GDP + Phenyl 5-phospho-alpha-D-ribofuranoside <=> H+ + GMP + phenyl cobamide 5'-phosphate (rxn48351)
- alpha-Ribazole + Adenosylcobinamide-GDP <=> 2 H+ + GMP + adenosylcob(III)alamin (rxn49027)